Caption: Mechanical stimulation induces osteogenic differentiation of stem cells via the PIEZO pathway. Mechanical stimulation induces cilia, which causes Ca2+ to enter the cell via PIEZO, activating the Notch signalling pathway and upregulating osteogenic differentiation genes. Mechanical damage also phosphorylates p38 MAPK via the IL-1α receptor, activating the transcription factor CREBP, which binds to the PIEZO gene promoter and can upregulate PIEZO
Paper: How the mechanical microenvironment of stem cell growth affects their differentiation: a review. Xiaofang Zhang, et al. Stem Cell Res Ther. 2022;13:415. PMC9375355, F3
Pathway figure: How the mechanical microenvironment of stem cell growth affects their differentiation: a review
